MNXR106212: Resistance-Nodulation-Cell Division (RND)

Reaction: hydrogencarbonate (MNXM1094693) [side 1] + glutathione (MNXM490899) [side 1] + 20-hydroxy-(5Z,8Z,11Z,14Z)-eicosatetraenoate (MNXM732711) [side 2] = hydrogencarbonate (MNXM1094693) [side 2] + glutathione (MNXM490899) [side 2] + 20-hydroxy-(5Z,8Z,11Z,14Z)-eicosatetraenoate (MNXM732711) [side 1]
Mass and charge balanced. Transport between compartments.
EC numbers: 2.A.60.1.2

The same reaction in each source database:
- BiGG r2315 (Resistance-Nodulation-Cell Division (RND)): Reduced glutathione [extracellular] + Bicarbonate [extracellular] + W-hydroxyl arachidonic acid [cytosol] = Reduced glutathione [cytosol] + Bicarbonate [cytosol] + W-hydroxyl arachidonic acid [extracellular]
- VMH r2315: Bicarbonate [cytosol] + Reduced glutathione [cytosol] + w-hydroxyl arachidonic acid [extracellular] => Bicarbonate [extracellular] + Reduced glutathione [extracellular] + w-hydroxyl arachidonic acid [cytosol]
